Organism: Escherichia coli (strain SMS-3-5 / SECEC)

Sub-pathway: L-glutamate 5-semialdehyde from L-glutamate
Step 1 of 2: Glutamate 5-kinase, gene proB (EcSMS35_0296), UniProt B1LHT8, EC 2.7.2.11
  L-glutamate + ATP = L-glutamyl 5-phosphate + ADP [RHEA:14877]
  Location: Cytoplasm
  Function: Catalyzes the transfer of a phosphate group to glutamate to form L-glutamate 5-phosphate.
  Evidence for the pathway: by sequence model
Step 2 of 2: Gamma-glutamyl phosphate reductase, gene proA (EcSMS35_0297), UniProt B1LHT9, EC 1.2.1.41
  L-glutamate 5-semialdehyde + phosphate + NADP(+) = L-glutamyl 5-phosphate + NADPH + H(+) [RHEA:19541]
  Location: Cytoplasm
  Evidence for the pathway: by sequence model

Pathway: L-proline biosynthesis (amino-acid biosynthesis) in Escherichia coli (strain SMS-3-5 / SECEC).
